CPD-18909 (cpd36250) in ModelSEED biochemistry

formula C12H22O11, charge 0; SMILES OC[C@H]1O[C@@H](O[C@@H]2C(O)O[C@H](CO)[C@@H](O)[C@@H]2O)[C@@H](O)[C@@H](O)[C@@H]1O; InChIKey HIWPGCMGAMJNRG-FZFXURTHSA-N

Synonyms: 2-O-beta-D-mannopyranosyl-D-mannopyranose; 2beta-Man; WURCS=2.0/2,2,1/[a1122h-1x_1-5][a1122h-1b_1-5]/1-2/a2-b1; beta-1,2-D-mannobiose; beta-D-Man-(1->2)-D-Man; beta-D-Manp-(1-2)-D-Manp; beta-D-mannopyranosyl-(1->2)-D-mannopyranose

MetaCyc CPD-18909; ChEBI 62037

Formed in:
- H2O + beta-1,2-D-mannotriose <=> alpha-D-Mannose + CPD-18909 (rxn43596, EC 3.2.1.197)
Consumed in:
- Phosphate + CPD-18909 <=> D-Mannose + D-Mannose1-phosphate (rxn43231, EC 2.4.1.339)
- H2O + CPD-18909 <=> 2 alpha-D-Mannose (rxn45968)